Pathway figure: Metabolic pathway of Met, Thr, Ile, and Val biosynthesis in E
Paper: Conserved Pyridoxal 5'-Phosphate-Binding Protein YggS Impacts Amino Acid Metabolism through Pyridoxine 5'-Phosphate in Escherichia coli. Tomokazu Ito, et al. Appl Environ Microbiol. 2019 Jun 1;85(11):e00430-19. PMC6532037, FIG 1
Candidate Homo sapiens genes, from OCR of the figure and alias matching: THRB, THRA, HSD17B6, SLTM

Caption: Metabolic pathway of Met, Thr, Ile, and Val biosynthesis in E. coli. Homoserine (Hse) is a branch-point metabolite for the synthesis of Met and Thr. 2-Ketobutyrate, precursor for 2-aminobutyrate or Ile, can be produced from Thr by IlvA. Ile is synthesized from 2-ketobutyrate and pyruvate by the action of IlvBN/IlvIH (AHAS), IlvC, IlvD, and IlvE. Val is produced from pyruvate by same enzymes in the Ile biosynthesis. Abbreviations: CoA, coenzyme A; MetA, homoserine O-succinyltransferase; ThrB, homoserine kinase; ThrC, threonine synthase; IlvA, threonine deaminase; AvtA, valine-pyruvate aminotransferase; GshA, glutamate-cysteine ligase; GshB, glutathione synthase; IlvBN, acetohydroxy acid synthase I; IlvIH, acetohydroxy acid synthase III; IlvC, ketol-acid reductoisomerase; IlvD, dihydroxy-acid dehydratase; IlvE, branched-chain-amino-acid aminotransferase.
